Type: peptide

Targets:
- NTS1 receptor [Ntsr1] (agonist, full agonist; pIC50 6.3; rat; PMID 10318778)
- NTS1 receptor [NTSR1] (agonist, full agonist; pIC50 6.0; human; PMID 10318778)
- NTS2 receptor [Ntsr2] (agonist, full agonist; pIC50 6.1; rat; PMID 10318778)

Ligand: contulakin-G